A human network variation map (an asterisk marks a variant)

Members:
- Sm core assembly and 3 end processing of pre U1 snRNA (N01963): (preU1snRNA+SNRNP70) == SMN == SmCore -- TOE1 -> preU1snRNP
- pre U1 snRNP import and U1 snRNP formation (N01964): m7G-preU1snRNP -- TGS1 -> TmG-preU1snRNP -- SNUPN+KPNB1 -> TmG-preU1snRNP(nucleus) == (SNRPA+SNRPC)
- N01968: 
- N01969: 
- N01970: 
- N01971: 
- Spliceosome catalysis (branching) (N01972): Bact == DHX38+YJU2+CWC25+ISY1 -- DHX16 -> B*complex == EJC -- CWC25+YJU2 -> Ccomplex
- N01993: 
- N01994: 
- N01995: 

Name of this map: Spliceosome
KEGG network variation map nt06547, Homo sapiens
Category: Pathway view; Replication, repair and transcription

Diseases:
- Spinal muscular atrophy (H00455)
- Retinitis pigmentosa (H00527)

Cross-references:
- PATH: hsa03040
